MNXR192813: GDP-alpha-D-mannose:alpha-L-rhamnopyranosyl-(1->3)-alpha-D-galactopyranosyl-diphospho-ditrans,octacis-undecaprenol 4II-beta-mannosyltransferase (configuration inverting)

Reaction: GDP (MNXM1103287) + G13162 (MNXM1135794) = G13156 (MNXM1135788) + GDP-D-mannose (MNXM731352)
Not balanced or not checked.
Compounds:
- GDP (MNXM1103287; keggG:G10620)
- G13162 (MNXM1135794; keggG:G13162)
- G13156 (MNXM1135788; keggG:G13156)
- GDP-D-mannose (MNXM731352; keggG:G10614)
EC numbers: 2.4.1.383 (GDP-Man:alpha-L-Rha-(1->3)-alpha-D-Gal-PP-Und beta-1,4-mannosyltransferase)

The same reaction in each source database:
- KEGG R12745 (GDP-alpha-D-mannose:alpha-L-rhamnopyranosyl-(1->3)-alpha-D-galactopyranosyl-diphospho-ditrans,octacis-undecaprenol 4II-beta-mannosyltransferase (configuration inverting)): GDP-D-mannose + G13156 <=> GDP + G13162
